Metabolic pathways potentially associated with Mn oxidation and the Mn(II) stress response
Mechanistic insights into manganese oxidation of a soil-borne Mn(II)-oxidizing Escherichia coli strain by global proteomic and genetic analyses. Zhiyong Wang, et al. Sci Rep. 2017;7:1352. PMC5430989, F3

Metabolic pathways potentially associated with Mn oxidation and the Mn(II) stress response. The pathway included pyruvate metabolism, fatty acid metabolism and synthesis, the TCA cycle and glycolysis. The generally up- and down-regulated enzymes are represented in red and green, respectively.

Automatic matches of the figure's words to Homo sapiens gene names (unchecked): C3, MCAT, SDHC, SDHB, CISH, SDHA, PLGLB1
